KIF9-AS1 (Homo sapiens): relations recorded in Comparative Toxicogenomics Database

KIF9-AS1 is affected by aristolochic acid A [PMID 33212167]; benzo[a]pyrene [PMID 32234424]; propanal [PMID 26079696].